MNXR168589: reaction in the MetaNetX namespace

Reaction: a fatty acid (MNXM1371144) + a 1-O-alkyl-sn-glycerol (MNXM728899) = 1-O-alkyl-3-acyl-sn-glycerol (MNXM146048) + H2O (WATER)
Not balanced or not checked.
Compounds:
- a fatty acid (MNXM1371144; chebi:28868), CO2*, charge -1, SMILES [*]C(=O)[O-]
- a 1-O-alkyl-sn-glycerol (MNXM728899; chebi:15850), C3H7O3*, charge 0, SMILES [*]OC[C@@H](O)CO
- 1-O-alkyl-3-acyl-sn-glycerol (MNXM146048; chebi:77274), C4H6O4*2, charge 0, SMILES [*]OC[C@@H](O)COC([*])=O
- H2O (WATER; mnx:WATER), H2O, charge 0, SMILES [H]O[H]

The same reaction in each source database:
- Rhea 44944: 1-O-alkyl-3-acyl-sn-glycerol + H2O = a 1-O-alkyl-sn-glycerol + a fatty acid + H(+)
